Equation: an aliphatic (Z)-desulfo-glucosinolate + 3'-phosphoadenylyl sulfate = a (Z)-omega-(methylsulfanyl)-N-sulfo-alkylhydroximate S-glucoside + adenosine 3',5'-bisphosphate + H(+)
Participants:
- an aliphatic (Z)-desulfo-glucosinolate: POLYMER:18240; formula C10H19NO6S2(CH2)n, charge (0)(0)n; polymer of CHEBI:192830
- 3'-phosphoadenylyl sulfate [3'-phosphonato-5'-adenylyl sulfate(4−)]: CHEBI:58339; formula C10H11N5O13P2S, charge -4; SMILES Nc1ncnc2c1ncn2[C@@H]1O[C@H](COP(=O)([O-])OS(=O)(=O)[O-])[C@@H](OP(=O)([O-])[O-])[C@H]1O
- a (Z)-omega-(methylsulfanyl)-N-sulfo-alkylhydroximate S-glucoside: POLYMER:13194; formula C10H18NO9S3(CH2)n, charge (-1)(0)n; polymer of CHEBI:136434
- adenosine 3',5'-bisphosphate [adenosine 3',5'-bismonophosphate(4−)]: CHEBI:58343; formula C10H11N5O10P2, charge -4; SMILES Nc1ncnc2c1ncn2[C@@H]1O[C@H](COP(=O)([O-])[O-])[C@@H](OP(=O)([O-])[O-])[C@H]1O
- H(+) [hydron]: CHEBI:15378; formula H, charge 1; SMILES [H+]
Status: approved, chemically balanced.

Enzymes curated in Swiss-Prot (2 proteins, 1 organisms):
- Arabidopsis thaliana (Mouse-ear cress): SOT18 (Q9C9C9; experimental; PMID:16367753, PMID:19077143); SOT17 (Q9FZ80; experimental; PMID:15358770, PMID:16367753, PMID:19077143)

Literature: PMID:16367753, PMID:15358770, PMID:19077143

Enzyme classification: EC 2.8.2.38, aliphatic desulfoglucosinolate sulfotransferase
Gene Ontology function: GO:0120527 aliphatic desulfoglucosinolate sulfotransferase activity
Cross-references: MetaCyc RXN-18179
Rhea entry RHEA:52724.
